quercetin 3-O-(6"-O-p-coumaroyl)-glucoside (cpd31401) in ModelSEED biochemistry

formula C30H25O14, charge -1, mass 610.527; SMILES O=C(/C=C/c1ccc(O)cc1)OC[C@H]1O[C@@H](Oc2c(-c3ccc(O)c(O)c3)oc3cc([O-])cc(O)c3c2=O)[C@H](O)[C@@H](O)[C@@H]1O; InChIKey NBAZENYUDPJQIH-DVQXAVRRSA-M

Synonyms: quercetin 3-O-(6"-O-4-coumaroyl)-glucoside

MetaCyc CPD-14978

Formed in:
- 4-Coumaroyl-CoA + glucosyl 3-quercetin => CoA + quercetin 3-O-(6"-O-p-coumaroyl)-glucoside (rxn47108)
Consumed in:
- 4-Coumaroyl-CoA + quercetin 3-O-(6"-O-p-coumaroyl)-glucoside <=> CoA + quercetin 3-O-(3',6"-O-di-p-coumaroyl)-glucoside (rxn45768)